MNXR186831: reaction in the MetaNetX namespace

Reaction: EG10823-MONOMER + a-double-stranded-DNA-with-a-blunt-end + ATP + H2O = A-DOUBLE-STRANDED-DNA-WITH-A-3-OVERHANG + ADP + phosphate
Not balanced or not checked.

The same reaction in each source database:
- ModelSEED rxn46361: H2O + ATP + EG10823-MONOMER + a-double-stranded-DNA-with-a-blunt-end = ADP + Phosphate + H+ + A-DOUBLE-STRANDED-DNA-WITH-A-3-OVERHANG
